A drug group

Class
- Cardiovascular agent
- DG01703  Cardiotonic

This drug group is Phenethylamine cardiotonic.
KEGG drug group DG01702

Members
- Etilefrine
- D07931  Etilefrine (INN)
- D01573  Etilefrine hydrochloride (JP19)  <JP>
- Norfenefrine
- D08286  Norfenefrine (INN)
- D01405  Norfenefrine hydrochloride (JAN)
- Phenylephrine
- D08365  Phenylephrine (INN)
- D00511  Phenylephrine hydrochloride (JP19/USP)  <JP/US>
- D08366  Phenylephrine tartrate
- D08966  Phenylephrine bitartrate (USP)
- Oxedrine
- D07148  Oxedrine (BAN)
- D08308  Oxedrine tartrate
- D08309  Oxedrine hydrochloride
- Metaraminol
- D08192  Metaraminol (INN)
- D01019  Metaraminol bitartrate (JAN/USP)
- Methoxamine
- D08201  Methoxamine (BAN)
- D01020  Methoxamine hydrochloride (JAN)
- Mephentermine
- D08180  Mephentermine (INN)
- D01018  Mephentermine sulfate
- Prenalterol
- C07533  Prenalterol
- D05606  Prenalterol hydrochloride (USAN)
- D07150  Gepefrine (INN)
- Midodrine
- D08220  Midodrine (INN)
- D01307  Midodrine hydrochloride (JP19/USP)  <JP/US>
- Octopamine
- C04227  Octopamine
- D00178  Octopamine hydrochloride (JAN)
- D07151  Cafedrine (BAN)
- Ephedrine
- D00124  Ephedrine (USP)
- D01386  Ephedrine hydrochloride (JP19/USP)  <JP>
- D04018  Ephedrine sulfate (USP)  <US>
- D02901  Amidephrine mesylate (USAN); Amidefrine mesilate (INN)
- D03485  Ciclafrine hydrochloride (USAN)
- D08315  Oxilofrine hydrochloride
